Curated chemical-gene interactions, Comparative Toxicogenomics Database
Organism: Homo sapiens

The compound results in increased expression of mRNA:
- ADAMTS1, ADGRG1, ADI1, ADM2, AKR1B10, AKR1B15, AKR1C4, ARHGEF2, ARL4D, ARRDC3, ASNS, ATF3, ATF4, BAMBI, BLOC1S2, BLTP3A, BMP6, BRF2, BRI3P1, BRINP1, CCN1, CDKN1A, CEBPB, CEBPG, CHAC1, CLCF1, CNBP, COG3, CSNK1E, CXCL8, CYP4B1, CYP4F11, DDIT3, DDIT4, DEDD2, DNAJB4, DNAJB9, DUSP1, DUSP5, EAF1, EDN1, ERRFI1, ESM1, F3, FAM174A, FAM180A, FAM241A, FAM241B, FBXO30, FOSL1, FTH1, FTH1P16, FTH1P3, GABARAPL1, GADD45A, GCLC, GCLM, GCNT3, GDF15, GJB2, GLDN, GNA13, GPAT3, GPT2, GREM1, GSDMA, GSR, HBEGF, HERPUD1, HHEX, HMOX1, HOXA9, HSPA13, HSPA5, HSPB8, IER3, IFRD1, INHBE, JAG1, JDP2, KCNG1, KLF4, KLF6, KLHL21, KLLN, KRT16, KRT16P2, KRT34, LMO2, LUC7L3, LURAP1L, MAFF, MANF, MID1IP1, MIR100HG, MIR22HG, MIR302C, MKX, MLLT11, MSC, MTHFD2, MXD1, MYADM, MYC, NECAB1, NKX3-1, NKX6-2, NNMT, NOCT, NPC1, NUPR1, OGT, OSGIN1, PANX2, PAQR9, PCGF6, PCK2, PELI2, PFKFB3, PIM1, PIM3, PLA2G4A, PLAT, PLEKHF1, PLPP5, PMAIP1, POPDC3, PPFIBP1, PPIB, PPP1R15A, PRELID3A, PRIM2, PSAT1, PTGS2, RAB33B, RAET1L, RASSF2, RFFL, RHEBL1, RHOB, RN7SK, RND3, RNU1-1, RNU1-3, RNVU1-18, RNVU1-7, S1PR1, SDF2L1, SEL1L3, SERPINE1 (PMID 27137931)
- SESN2, SIAH2, SLC1A5, SLC25A24, SLC3A2, SLC6A9, SLC7A1, SLC7A11, SLC7A5, SLC9A4, SNAI2, SPRY2, SRSF7, SRXN1, STC2, STK40, STX11, TERF1, TEX19, TFRC, TMEM114, TMEM154, TMEM171, TNFAIP6, TNFRSF10A, TNFSF9, TRIB1, TRIB3, TRIM16L, TSC22D3, TUBE1, TUFT1, TXNRD1, U2AF1, UBE2H, UGDH, ULBP1, ULBP2, VEGFA, XBP1, YIPF5, ZFP36, ZFP36L1, ZNF425 (PMID 27137931)

The compound results in decreased expression of mRNA:
- ARHGEF39, ASPM, ATOH8, AURKA, BORA, C21orf58, CAPN5, CCNF, CD14, CDCA2, CDCA8, CENPA, CENPE, CENPF, CHRNB2, CKAP2, CLCC1, CNTRL, DEPDC1, DEPTOR, DHFR2, DLGAP5, ERI2, ERN1, FAM111A, RUMY2, FBXO5, FOXA2, GTSE1, HAS2, HMMR, HOTAIR, ID3, INCENP, JAM2, KCTD12, KIF18A, KIF20A, KIF20B, MECOM, MXD3, MYLIP, NDC80, NDP, NR2F1, NUF2, OGA, PCDH18, PIF1, PLSCR1, PLPP1, PSRC1, PTGER2, RAB27B, RBBP4, RBPJ, SERTAD4, SGO2, SNHG7, SOBP, SPAG8, SPRY1, SUGP2, SYTL2, TIPE1, TNFRSF11B, TROAP, TTK, ZNF480 (PMID 27137931)

Interactions in context:
- EZR protein affects the reaction [the compound results in increased expression of ATF3 mRNA] (PMID 27137931)
- EZR protein affects the reaction [the compound results in increased expression of ATF4 mRNA] (PMID 27137931)
- EZR protein affects the reaction [the compound results in increased expression of DDIT3 mRNA] (PMID 27137931)
- EZR protein affects the reaction [the compound results in increased expression of DDIT4 mRNA] (PMID 27137931)
- EZR protein affects the reaction [the compound results in increased expression of PTGS2 mRNA] (PMID 27137931)
- EZR protein affects the reaction [the compound results in increased expression of TRIB3 mRNA] (PMID 27137931)

Compound: NSC668394 (MeSH C570897)
